microRNA: hsa-miR-8054
Species: Homo sapiens
Database: miRTarBase
Content: experimentally tested microRNA to target interactions; genes are those of the organism named

Weak evidence from HITS-CLIP, PMID 19536157 (5):
- RYBP (RING1 and YY1 binding protein)
- SDAD1 (SDA1 domain containing 1)
- SETD7 (SET domain containing 7, histone lysine methyltransferase)
- TBL3 (transducin beta like 3)
- ZBTB37 (zinc finger and BTB domain containing 37)

Weak evidence from HITS-CLIP, PMID 21572407 (3):
CRIPT, PDE12, TARDBP

Weak evidence from HITS-CLIP, PMID 23313552 (7):
CD300LG, CPS1, DNAJC3, EDEM3, HERPUD2, PCGF5, SPRING1

Weak evidence from HITS-CLIP, PMID 23706177 (1):
AGO2

Weak evidence from HITS-CLIP, PMID 23824327 (8):
ASCC1, CARHSP1, CEP68, CTCFL, EMC7, LYRM2, PLEKHG7, PRKG2

Weak evidence from HITS-CLIP, PMID 24906430 (1):
SMIM15

Weak evidence from HITS-CLIP, PMID 27418678 (1):
AKAP11

Weak evidence from PAR-CLIP, HITS-CLIP, PMID 21572407 (4):
CDC5L, CRCP, MRPS30, WNK3

Weak evidence from PAR-CLIP, PMID 20371350 (21):
- LEPROT (leptin receptor overlapping transcript)
- ZNF724 (zinc finger protein 724)
- RCC2 (regulator of chromosome condensation 2)
- YWHAQ (tyrosine 3-monooxygenase/tryptophan 5-monooxygenase activation protein theta)
- FLVCR1 (FLVCR choline and heme transporter 1)
- BACH1 (BTB domain and CNC homolog 1)
- YTHDF1 (YTH N6-methyladenosine RNA binding protein F1)
- HNRNPAB (heterogeneous nuclear ribonucleoprotein A/B)
- FOXK1 (forkhead box K1)
- FEN1 (flap structure-specific endonuclease 1)
- HSP90AA1 (heat shock protein 90 alpha family class A member 1)
- KIAA1586 (KIAA1586)
- BBS10 (Bardet-Biedl syndrome 10)
- ZBTB43 (zinc finger and BTB domain containing 43)
- YAP1 (Yes1 associated transcriptional regulator)
- SLC67A2 (solute carrier family 67 member 2)
- ZNF284 (zinc finger protein 284)
- REV3L (REV3 like, DNA directed polymerase zeta catalytic subunit)
- TNIP2 (TNFAIP3 interacting protein 2)
- KIF3A (kinesin family member 3A)
- MAP2K1 (mitogen-activated protein kinase kinase 1)

Weak evidence from PAR-CLIP, PMID 21572407 (33):
XIAP, ACSM2B, CHD1, PARP15, SPC25, FOXN2, MED21, PNISR, PTP4A1, PRELID1, ESYT1, YWHAZ, LAMC1, KATNAL1, LIPA, XKR9, HPRT1, ANGPTL3, SH3BGRL, CD164, MKLN1, KLRC3, SLC35D4, ENPP5, CCND1,
ATP5MC3, ATXN1L, GIMAP4, SPCS3, HNRNPA0, LIN7C, RGPD4, UBE2H

Weak evidence from PAR-CLIP, PMID 22012620 (18):
- TMEM41B (transmembrane protein 41B)
- ANP32E (acidic nuclear phosphoprotein 32 family member E)
- CSE1L (chromosome segregation 1 like)
- STX7 (syntaxin 7)
- PYGO1 (pygopus family PHD finger 1)
- SAR1B (secretion associated Ras related GTPase 1B)
- GALNT7 (polypeptide N-acetylgalactosaminyltransferase 7)
- SHISA9 (shisa family member 9)
- SKIL (SKI like proto-oncogene)
- EFNA5 (ephrin A5)
- ETNK1 (ethanolamine kinase 1)
- PAFAH1B2 (platelet activating factor acetylhydrolase 1b catalytic subunit 2)
- TWF1 (twinfilin actin binding protein 1)
- ARL13B (ARF like GTPase 13B)
- RAB32 (RAB32, member RAS oncogene family)
- GDE1 (glycerophosphodiester phosphodiesterase 1)
- IFT54 (intraflagellar transport 54)
- SLC9A4 (solute carrier family 9 member A4)

Weak evidence from PAR-CLIP, PMID 22100165 (11):
- FEM1C (fem-1 homolog C)
- GTF2H5 (general transcription factor IIH subunit 5)
- MARCHF4 (membrane associated ring-CH-type finger 4)
- MRPS5 (mitochondrial ribosomal protein S5)
- RLN2 (relaxin 2)
- SAMD8 (sterile alpha motif domain containing 8)
- SEM1 (SEM1 26S proteasome subunit)
- VSNL1 (visinin like 1)
- ZDHHC21 (zDHHC palmitoyltransferase 21)
- ZNF562 (zinc finger protein 562)
- ZNRF2 (zinc and ring finger 2)

Weak evidence from PAR-CLIP, PMID 22291592 (1):
ZBTB20

Weak evidence from PAR-CLIP, PMID 23446348 (12):
NUP42 YOD1 ACTN4 ZNF711 A1CF BRIX1 TRIM74 TRIM73 CYP20A1 CAMSAP2 MTHFD2 NPM3

Weak evidence from PAR-CLIP, PMID 23592263 (14):
- ALG9 (ALG9 alpha-1,2-mannosyltransferase)
- CDK6 (cyclin dependent kinase 6)
- CEP120 (centrosomal protein 120)
- ERH (ERH mRNA splicing and mitosis factor)
- FAM3C (FAM3 metabolism regulating signaling molecule C)
- IL6ST (interleukin 6 cytokine family signal transducer)
- KIF2C (kinesin family member 2C)
- MDFIC (MyoD family inhibitor domain containing)
- SMAD5 (SMAD family member 5)
- SNRNP27 (small nuclear ribonucleoprotein U4/U6.U5 subunit 27)
- TAF12 (TATA-box binding protein associated factor 12)
- XRCC6 (X-ray repair cross complementing 6)
- YWHAE (tyrosine 3-monooxygenase/tryptophan 5-monooxygenase activation protein epsilon)
- ZFYVE21 (zinc finger FYVE-type containing 21)

Weak evidence from PAR-CLIP, PMID 24398324 (3):
- CAPZA1 (capping actin protein of muscle Z-line subunit alpha 1)
- SPPL2A (signal peptide peptidase like 2A)
- CDC50B (cell division cycle 50 P4-ATPase accessory subunit B)

Weak evidence from PAR-CLIP, PMID 26701625 (2):
- NACC2 (NACC family member 2)
- UHMK1 (U2AF homology motif kinase 1)

Weak evidence from PAR-CLIP, PMID 27292025 (4):
CDKL2, TPRA1, CD47, MGAT1
